L-Ribulose (cpd00397) in ModelSEED biochemistry

formula C5H10O5, charge 0, mass 150.0; SMILES OCC1(O)OC[C@H](O)[C@@H]1O; InChIKey LQXVFWRQNMEDEE-QRHDOFTISA-N

Synonyms: keto-L-ribulose; L-Arabinoketose; L-Arabinulose; L-Riboketose; L-Rul; L-erythro-Pentulose; L-erythro-pent-2-ulose; L-ribulofuranose

KEGG C00508; MetaCyc CPD-24965, L-RIBULOSE, L-Ribulofuranose; ChEBI 16880; BiGG rbl__L, xylu__D

Formed in:
- L-Arabinose <=> L-Ribulose (rxn01292, EC 5.3.1.4)
- NAD + L-Lyxitol <=> NADH + H+ + L-Ribulose (rxn01764, EC 1.1.1.13)
- beta-L-Arabinose <=> L-Ribulose (rxn15244, EC 5.3.1.4)
- alpha-L-Arabinose <=> L-Ribulose (rxn15245, EC 5.3.1.4)
- H2O [inside] + ATP [inside] + L-Ribulose [outside] => ADP [inside] + Phosphate [inside] + H+ [inside] + L-Ribulose [inside] (rxn18465, EC 3.6.3.17)
- L-ARABINOSE <=> L-Ribulose (rxn19175, EC 5.3.1.4)
- L-Ribulose [outside] <=> L-Ribulose [inside] (rxn29476)
- H+ [outside] + L-Ribulose [outside] <=> H+ [inside] + L-Ribulose [inside] (rxn29649)
- beta-L-arabinopyranose <=> L-Ribulose (rxn48935)
- L-Arabinofuranose <=> L-Ribulose (rxn60131)
Consumed in:
- ATP + L-Ribulose <=> ADP + H+ + L-ribulose-5-phosphate (rxn01763, EC 2.7.1.16)
- L-Ribulose <=> L-Lyxulose (rxn53462)
- L-Ribulose <=> L-ribose (rxn57180)